MNXR207035: reaction in the MetaNetX namespace

Reaction: PMF (MNXM01) [side 1] + Tryptophanyl-Prolyl-Leucine (MNXM1560787) [side 1] = PMF (MNXM01) [side 2] + Tryptophanyl-Prolyl-Leucine (MNXM1560787) [side 2]
Mass and charge balanced. Transport between compartments.
Compounds:
- PMF (MNXM01; mnx:PMF), H, charge 1, SMILES [H+]
- Tryptophanyl-Prolyl-Leucine (MNXM1560787; vmhM:trpproleu), C22H30N4O4, charge 0, SMILES CC(C)CC(N=C(O)C1CCCN1C(=O)C(N)CC1=CNC2=CC=CC=C12)C(=O)O

The same reaction in each source database:
- VMH TRPPROLEUt: h [extracellular] + Tryptophanyl-Prolyl-Leucine [extracellular] => h [cytosol] + Tryptophanyl-Prolyl-Leucine [cytosol]
